Curated chemical-gene interactions, Comparative Toxicogenomics Database
Organism: Electrophorus electricus

The compound results in decreased activity of protein:
- ACHE (PMID 31194956)

Compound: naringenin (MeSH C005273)
